Pathway: L-methionine biosynthesis via de novo pathway
Organism: Shewanella sediminis (strain HAW-EB3)

Class: Amino-acid biosynthesis

Sub-pathway: O-succinyl-L-homoserine from L-homoserine
Step 1 of 1: Homoserine O-succinyltransferase, gene metAS (Ssed_1472), UniProt A8FTB0, EC 2.3.1.46
  L-homoserine + succinyl-CoA = O-succinyl-L-homoserine + CoA [RHEA:22008]
  Location: Cytoplasm
  Function: Transfers a succinyl group from succinyl-CoA to L-homoserine, forming succinyl-L-homoserine.
  Evidence for the pathway: by sequence model
